Enzyme: mevalonate 3-kinase
EC 2.7.1.185
Class: Transferases > Transferring phosphorus-containing groups > Phosphotransferases with an alcohol group as acceptor
Systematic name: ATP:(R)-mevalonate 3-phosphotransferase
Also called: ATP:(R)-MVA 3-phosphotransferase

Reaction
- ATP + (R)-mevalonate = ADP + (R)-3-phosphomevalonate

Reactions in KEGG
- (R)-Mevalonate + ATP <=> (R)-Mevalonate 3-phosphate + ADP (R10779)

Substrates
- ATP; (R)-mevalonate

Products
- ADP; (R)-3-phosphomevalonate

Pathways
- Terpenoid backbone biosynthesis (map00900)
- Metabolic pathways (map01100)

Comment
- Mevalonate 3-kinase and mevalonate-3-phosphate-5-kinase (EC 2.7.1.186) act sequentially in an alternate mevalonate pathway in the archaeon Thermoplasma acidophilum. Mevalonate 3-kinase is different from mevalonate kinase, EC 2.7.1.36, which transfers phosphate to position 5 of (R)-mevalonate and is part of the classical mevalonate pathway in eukaryotes and archaea.

Orthologs
- mevalonate-3-kinase (K18689)

History
- EC 2.7.1.185 created 2014

References
- Vinokur JM et al. Evidence of a novel mevalonate pathway in archaea. Biochemistry 53:4161-8 (2014) PMID:24914732
- Azami Y et al. (R)-mevalonate 3-phosphate is an intermediate of the mevalonate pathway in Thermoplasma acidophilum. J Biol Chem 289:15957-67 (2014) PMID:24755225
